# RBM20
Organism: Homo sapiens
Identifier: Q5T481
Protein name: RNA-binding protein 20

Regulation collected from pathway and interaction resources:
- AR (Androgen receptor) regulates transcription of RBM20 [HTRIdb; PMID 20610535]
- FOXP3 (Forkhead box protein P3) regulates transcription of RBM20 [HTRIdb; PMID 20554955]
- STAT6 (Signal transducer and activator of transcription 6) regulates transcription of RBM20 [PAZAR; PMID 21828071]

Intercellular roles and location: intracellular